# 1,6-alpha-D-Mannosyloligosaccharide
KEGG compound C04276

## Reactions
  beta-D-Mannosylphosphodecaprenol + 1,6-alpha-D-Mannosyloligosaccharide <=> Decaprenol phosphate + 1,6-alpha-D-Mannosyl-1,6-alpha-D-mannosyloligosaccharide (R06046, EC 2.4.1.199)
